Relations of Homo sapiens ETHE1 in Comparative Toxicogenomics Database, through Pathway Commons
This database curates links between chemicals and genes. Its gene-to-gene pairs are inferred by rule, often only because both genes are linked to the same chemical, so the cited papers may not show a direct effect.

ETHE1 has its expression controlled by NOG [PMID 27188386]; PPARA [PMID 19710929].
ETHE1 is affected by 17beta-estradiol [PMID 22574217, 23557687, 31614463, 32145629]; 2-palmitoylglycerol [PMID 37199045]; Arsenic Trioxide [PMID 27829220]; Bisphenol B [PMID 34186270]; CGP 52608 [PMID 28238834]; all-trans-retinoic acid [PMID 33167477]; atrazine [PMID 22378314, 31315571]; benzo[a]pyrene [PMID 27901495, 32717239]; butanal [PMID 26079696]; cisplatin [PMID 27392435]; cyclosporin A [PMID 20106945]; dorsomorphin [PMID 27188386]; doxorubicin [PMID 29803840]; ethyl methanesulfonate [PMID 23649840]; hydrogen peroxide [PMID 20044591]; ivermectin [PMID 32959892]; nickel atom [PMID 25583101]; niclosamide [PMID 36318118]; paracetamol [PMID 17562736, 25064622, 25704631]; perfluorooctanoic acid [PMID 26879310]; pirinixic acid [PMID 19710929]; potassium chromate [PMID 22714537]; tris(2-butoxyethyl) phosphate [PMID 29024780]; valproic acid [PMID 15901671, 17292431, 21427059, 23179753, 25064622, 25979313 and 3 more].
ETHE1 is in a complex with RORA.